Plant pathogens manipulate diverse cellular processes through acetylation
YopJ Family Effectors Promote Bacterial Infection through a Unique Acetyltransferase Activity. Ka-Wai Ma, et al. Microbiol Mol Biol Rev. 2016 Dec;80(4):1011-1027. PMC5116873, F5

YopJ effectors produced by plant pathogens manipulate diverse cellular processes through acetylation. YopJ effectors from plant pathogens target a diverse group of substrates in Arabidopsis to promote bacterial infection. The Pseudomonas syringae effector HopZ3 suppresses effector-triggered immunity by acetylating multiple components in the RPM1 immune complex, including RIPK. The Xanthomonas campestris effector AvrBsT and the Pseudomonas syringae effector HopZ1a interfere with the plant microtubule network by acetylating ACIP1 and tubulin, respectively. HopZ1a also acetylates JAZs and induces their proteasome-dependent degradation; the consequent activation of the jasmonate signaling pathway suppresses salicylic acid-dependent plant defenses. The Ralstonia solanacearum effector PopP2 acetylates the WRKY transcription factors and impairs their DNA-binding activity; as a result, activation of defense genes is suppressed.
